# p21 (RAC1) activated kinase 6
Class: enzyme
Family: PAKB subfamily
Genes: human PAK6; mouse Pak6; rat Pak6

Ligands:
AMG28 (inhibitor, inhibition; pIC50 7.2; human; PMID 36111834)
GSK690693 (inhibitor, inhibition; pIC50 8.2; human; PMID 18800763)
PF-3758309 (inhibitor, inhibition, non-selective; pIC50 6.7; human; PMID 26191365)
compound 4 [PMID: 24432870] (inhibitor, inhibition, family selective; pIC50 6.9; human; PMID 26191365)